# 2,4-dichlorophenol 6-monooxygenase
EC 1.14.13.20
Class: Oxidoreductases > Acting on paired donors, with incorporation or reduction of molecular oxygen > With NADH or NADPH as one donor, and incorporation of one atom of oxygen into the other donor
Systematic name: 2,4-dichlorophenol,NADPH:oxygen oxidoreductase (6-hydroxylating)
Also called: 2,4-dichlorophenol hydroxylase; 2,4-dichlorophenol monooxygenase

Reaction:
* 2,4-dichlorophenol + NADPH + H+ + O2 = 3,5-dichlorocatechol + NADP+ + H2O

Reactions in KEGG:
* 4-Chlorophenol + Oxygen + NADPH + H+ <=> 4-Chlorocatechol + NADP+ + H2O (R05441)
* 2,4-Dichlorophenol + Oxygen + NADPH + H+ <=> 3,5-Dichlorocatechol + NADP+ + H2O (R03997)

Substrates:
* 2,4-dichlorophenol; NADPH; H+; O2

Products:
* 3,5-dichlorocatechol; NADP+; H2O

Pathways:
* Chlorocyclohexane and chlorobenzene degradation (map00361)
* Metabolic pathways (map01100)
* Microbial metabolism in diverse environments (map01120)

Comment:
* A flavoprotein (FAD). Also acts, more slowly, on 4-chlorophenol and 4-chloro-2-methylphenol; NADH can act instead of NADPH, but more slowly.

Orthologs:
* 2,4-dichlorophenol 6-monooxygenase (tfdB, K10676)

History:
* EC 1.14.13.20 created 1983

References:
* Beadle CA and Smith AR. The purification and properties of 2,4-dichlorophenol hydroxylase from a strain of Acinetobacter species. Eur J Biochem 123:323-32 (1982) PMID:7075592
